MNXR203741: reaction in the MetaNetX namespace

Reaction: S-adenosyl-L-homocysteine + (1S,4S)-4-[(4-hydroxyphenyl)methyl]-2-methyl-2,5-diazaspiro[bicyclo[3.2.1]octane-6,1'-cyclohexan]-4'-one + H(+) = S-adenosyl-L-methionine + (1S,4S)-4-[(4-hydroxyphenyl)methyl]-2,5-diazaspiro[bicyclo[3.2.1]octane-6,1'-cyclohexan]-4'-one
Mass and charge balanced.
Compounds:
- S-adenosyl-L-homocysteine (MNXM1102167; chebi:57856), C14H20N6O5S, charge 0, SMILES NC1=NC=NC2=C1N=CN2[C@@H]1O[C@H](CSCC[C@H]([NH3+])C(=O)[O-])[C@@H](O)[C@H]1O
- (1S,4S)-4-[(4-hydroxyphenyl)methyl]-2-methyl-2,5-diazaspiro[bicyclo[3.2.1]octane-6,1'-cyclohexan]-4'-one (MNXM1412643; chebi:233176), C19H27N2O2, charge 1, SMILES CN1C[C@H](CC2=CC=C(O)C=C2)[NH+]2C[C@@H]1CC21CCC(=O)CC1
- H(+) (MNXM1; mnx:PROTON), H, charge 1, SMILES [H+]
- S-adenosyl-L-methionine (MNXM1363767; chebi:59789), C15H23N6O5S, charge 1, SMILES C[S+](CC[C@H]([NH3+])C(=O)[O-])C[C@H]1O[C@@H](N2C=NC3=C2N=CN=C3N)[C@H](O)[C@@H]1O
- (1S,4S)-4-[(4-hydroxyphenyl)methyl]-2,5-diazaspiro[bicyclo[3.2.1]octane-6,1'-cyclohexan]-4'-one (MNXM1412642; chebi:233175), C18H25N2O2, charge 1, SMILES O=C1CCC2(CC1)C[C@H]1C[NH+]2[C@@H](CC2=CC=C(O)C=C2)CN1

The same reaction in each source database:
- Rhea 83587: (1S,4S)-4-[(4-hydroxyphenyl)methyl]-2,5-diazaspiro[bicyclo[3.2.1]octane-6,1'-cyclohexan]-4'-one + S-adenosyl-L-methionine = (1S,4S)-4-[(4-hydroxyphenyl)methyl]-2-methyl-2,5-diazaspiro[bicyclo[3.2.1]octane-6,1'-cyclohexan]-4'-one + S-adenosyl-L-homocysteine + H(+)
